OptFlux repository model iBif452: Glyoxylate Metabolism
Organism: an organism that the file does not name
3 reactions and 3 genes.

1. lacaldehyde reductase (S-propane-1,2-diol forming) (LCARS), EC 1.1.1.77
   H+ + NADH_C21H29N7O14P2 + L-Lactaldehyde_C3H6O2 ⇌ NAD+_C21H27N7O14P2 + (S)-Propane-1,2-diol_C3H8O2  (cytosol)
   Genes: BIFADO_00662

2. Phosphoglycolate phosphatase (PGLYCP), EC 3.1.3.18
   H2O_H2O + 2-Phosphoglycolate_C2H5O6P → Phosphate_H3O4P + Glycolate_C2H4O3  (cytosol)
   Genes: BIFADO_01174

3. glycerate kinase (GLYCK), EC 2.7.1.31
   ATP_C10H16N5O13P3 + (R)-Glycerate_C3H6O4 → ADP_C10H15N5O10P2 + H+ + 3-Phospho-D-glycerate_C3H7O7P  (cytosol)
   Genes: BIFADO_02365